Organism: Corynebacterium efficiens (strain DSM 44549 / YS-314 / AJ 12310 / JCM 11189 / NBRC 100395)

Member: Bifunctional protein GlmU, gene glmU (CE1016), UniProt Q8FQV1, EC 2.7.7.23, 2.3.1.157
  alpha-D-glucosamine 1-phosphate + acetyl-CoA = N-acetyl-alpha-D-glucosamine 1-phosphate + CoA + H(+) [RHEA:13725]
  N-acetyl-alpha-D-glucosamine 1-phosphate + UTP + H(+) = UDP-N-acetyl-alpha-D-glucosamine + diphosphate [RHEA:13509]
  Cofactors: Mg(2+)
  Location: Cytoplasm
  Function: Catalyzes the last two sequential reactions in the de novo biosynthetic pathway for UDP-N-acetylglucosamine (UDP-GlcNAc). The C-terminal domain catalyzes the transfer of acetyl group from acetyl coenzyme A to glucosamine-1-phosphate (GlcN-1-P) to produce N-acetylglucosamine-1-phosphate (GlcNAc-1-P), which is converted into UDP-GlcNAc by the transfer of uridine 5-monophosphate (from uridine 5-triphosphate), a reaction catalyzed by the N-terminal domain.
  Evidence for the pathway: by sequence model

Pathway: LPS lipid A biosynthesis (bacterial outer membrane biogenesis) in Corynebacterium efficiens (strain DSM 44549 / YS-314 / AJ 12310 / JCM 11189 / NBRC 100395).
